Dimethylallyl diphosphate biosynthesis in Synechocystis sp. (strain ATCC 27184 / PCC 6803 / Kazusa)

Class: Isoprenoid biosynthesis

Sub-pathway: dimethylallyl diphosphate from (2E)-4-hydroxy-3-methylbutenyl diphosphate
Step 1 of 1: 4-hydroxy-3-methylbut-2-enyl diphosphate reductase, gene ispH (slr0348), UniProt Q55643, EC 1.17.7.4
  isopentenyl diphosphate + 2 oxidized [2Fe-2S]-[ferredoxin] + H2O = (2E)-4-hydroxy-3-methylbut-2-enyl diphosphate + 2 reduced [2Fe-2S]-[ferredoxin] + 2 H(+) [RHEA:24488]
  dimethylallyl diphosphate + 2 oxidized [2Fe-2S]-[ferredoxin] + H2O = (2E)-4-hydroxy-3-methylbut-2-enyl diphosphate + 2 reduced [2Fe-2S]-[ferredoxin] + 2 H(+) [RHEA:24825]
  Cofactors: [4Fe-4S] cluster
  Function: Catalyzes the conversion of 1-hydroxy-2-methyl-2-(E)-butenyl 4-diphosphate (HMBPP) into a mixture of isopentenyl diphosphate (IPP) and dimethylallyl diphosphate (DMAPP). Acts in the terminal step of the DOXP/MEP pathway for isoprenoid precursor biosynthesis.
  Evidence for the pathway: experimental (PMID:11004185)
